lacto-series glycosphingolipids biosynthesis (MetaCyc pathway)

11 reactions in ModelSEED biochemistry, ordered through shared intermediates.

1. UDP-glucose + Ceramide <=> UDP + H+ + Glucocerebroside
  UDP-glucose:N-acylsphingosine D-glucosyltransferase, rxn01088; EC 2.4.1.80
2. Glucocerebroside + UDP-D-galactopyranose <=> UDP + H+ + Lactosyl-Ceramides
  unnamed reaction, rxn44259; EC 2.4.1.274
3. UDP-N-acetylglucosamine + Lactosyl-Ceramides <=> UDP + H+ + Ceramidetrihexoside
  lactosylceramide beta-acetylglucosaminyltransferase, rxn17559; EC 2.4.1.206
4. UDP-galactose + Ceramidetrihexoside <=> UDP + H+ + Lc4Cer
  UDPgalactose:N-acetyl-D-glucosaminyl-1,3-D-galactosyl-1,4-D-glucosylceramide beta-D-galactosyltransferase, rxn03162; EC 2.4.1.86
5. CMP-N-acetylneuraminate + Lc4Cer <=> CMP + H+ + sLc4Cer
  unnamed reaction, rxn40733; EC 2.4.99.9
6. CMP-N-acetylneuraminate + sLc4Cer <=> CMP + H+ + 36-isoLD1
  unnamed reaction, rxn45399
7. H+ + Ceramides + UDP-GLUCOSE <=> UDP + Glucosyl-Ceramides
  glucosylceramide synthase, rxn19284; EC 2.4.1.80
8. GUANOSINE_DIPHOSPHATE_FUCOSE + Lactotetraosylceramides <=> GDP + H+ + III2-a-Fucosyllactotetraosylceramides
  alpha-(1->2)-L-fucosyltransferase, rxn19748; EC 2.4.1.69
9. UDP-galactose + Glucosyl-Cermaides <=> UDP + H+ + Lactosyl-Ceramides
  UDP-Gal:glucosylceramide beta1->4galactosyltransferase, rxn22401; EC 2.4.1.274
10. Lc4Cer + GDP-beta-L-fucose <=> GDP + H+ + III2-a-Fucosyllactotetraosylceramides
  unnamed reaction, rxn40931; EC 2.4.1.69
11. Ceramidetrihexoside + UDP-D-galactopyranose <=> UDP + H+ + Lc4Cer
  unnamed reaction, rxn48357

Classes: Sphingolipid Biosynthesis; Fatty Acid and Lipid Biosynthesis

Contained in: superpathway of glycosphingolipids biosynthesis